Pathway figure: Pathways change with SCCPDH overexpression and VX-445 drives these changes in the opposite direction
Paper: Photoaffinity
Ligand of Cystic Fibrosis Corrector
VX-445 Identifies SCCPDH as an Off-Target. Minsoo Kim, et al. ACS Chem Biol. 2025 Jun 20;20(7). PMC12281486, F5

Caption: Pathways change with SCCPDH overexpression and VX-445 drives these changes in the opposite direction. (A) Heatmap shows metabolites significantly altered across all conditions (FDR < 5%, L1 and L2 annotation only). Metabolites were hierarchically clustered using Pearson distance and average clustering. Among the metabolites that drastically change with SCCPDH overexpression, VX-445 treatment further enhanced the observed changes. See also Figure S3. (B) Pathway analysis performed with the 19 metabolites from (A). Cysteine and methionine metabolism (1), and arginine biosynthesis (2) were the most significant at p < 0.01. Alanine, aspartate, and glutamate metabolism (3), glutathione metabolism (4), glycine, serine, and threonine metabolism (5), and arginine and proline metabolism (6) were observed at p < 0.05. Other pathways at p > 0.05 are listed in Table S4 in order of decreasing significance. Node color and size represent the p value and pathway impact score, respectively. (C) Cysteine and methionine metabolic pathway (1) from (B). Overexpression of SCCPDH resulted in serine accumulation and a decrease of downstream metabolite 2-aminoacrylic acid. Addition of VX-445 in GFP control further highlighted this finding. Metabolites detected in our data set were filled into the pathway as annotated in the key. See also Figure S4. (D) Arginine biosynthesis pathway (2) from (B). Overexpression of SCCPDH resulted in the loss of glutamic acid and glutamine with a small increase in ornithine and arginine. Addition of VX-445 in GFP control further highlighted this finding. Metabolites detected in our data set were filled into the pathway as annotated in the key. See also Figure S5
